Il4: innate immunity interactions
Curated in InnateDB. Organism: Mus musculus.

- Egr1 physically associates with Il4 promoter (physical association; Il4 DNA). chromatin immunoprecipitation assay, mast cell, bone marrow cell, PMID 21841136
- Ezh2 physically associates with Il4 promoter (physical association; Il4 DNA). chromatin immunoprecipitation assay, T-helper 2 cell, spleen, PMID 21624129
- Ezh2 physically associates with the Il4 promoter (physical association; Il4 DNA). chromatin immunoprecipitation assay, T-helper 1 cell, PMID 21624129
- Ezh2 physically associates with the Il4 promoter (physical association; Il4 DNA). chromatin immunoprecipitation assay, T-helper 2 cell, PMID 21624129
- NFAT5 directly interacts with Il4 promoter (direct interaction; Il4 DNA). electrophoretic mobility shift assay, PMID 11485737
- NFATC2 directly interacts with Il4 promoter (direct interaction; Il4 DNA). electrophoretic mobility shift assay, PMID 11485737
- Pcgf2 (Mel-18) physically associates with the Il4 promoter (physical association; Il4 DNA). chromatin immunoprecipitation assay, T-helper 1 cell, PMID 21624129
- Pcgf2 (Mel-18) physically associates with the Il4 promoter (physical association; Il4 DNA). chromatin immunoprecipitation assay, T-helper 2 cell, PMID 21624129
- Pcgf2 physically associates with Il4 promoter (physical association; Il4 DNA). chromatin immunoprecipitation assay, T-helper 2 cell, spleen, PMID 21624129
- Stat5a physically associates with Il4 gene (physical association; Il4 DNA). chromatin immunoprecipitation assay, T-helper 2 cell, spleen, PMID 18820682
- Stat5b physically associates with Il4 gene (physical association; Il4 DNA). chromatin immunoprecipitation assay, T-helper 2 cell, spleen, PMID 18820682